MNXR170605: reaction in the MetaNetX namespace

Reaction: NADH (MNXM10) + H(+) (MNXM1) + all-trans-3,4-didehydroretinal (MNXM738227) = all-trans-3,4-didehydroretinol (MNXM731526) + NAD(+) (MNXM8)
Mass and charge balanced.
Compounds:
- NADH (MNXM10; chebi:57945), C21H27N7O14P2, charge -2, SMILES NC(=O)C1=CN([C@@H]2O[C@H](COP(=O)([O-])OP(=O)([O-])OC[C@H]3O[C@@H](N4C=NC5=C4N=CN=C5N)[C@H](O)[C@@H]3O)[C@@H](O)[C@H]2O)C=CC1
- H(+) (MNXM1; mnx:PROTON), H, charge 1, SMILES [H+]
- all-trans-3,4-didehydroretinal (MNXM738227; chebi:28537), C20H26O, charge 0, SMILES CC1=C(/C=C/C(C)=C/C=C/C(C)=C/C=O)C(C)(C)CC=C1
- all-trans-3,4-didehydroretinol (MNXM731526; chebi:132246), C20H28O, charge 0, SMILES CC1=C(/C=C/C(C)=C/C=C/C(C)=C/CO)C(C)(C)CC=C1
- NAD(+) (MNXM8; chebi:57540), C21H26N7O14P2, charge -1, SMILES NC(=O)C1=CC=C[N+]([C@@H]2O[C@H](COP(=O)([O-])OP(=O)([O-])OC[C@H]3O[C@@H](N4C=NC5=C4N=CN=C5N)[C@H](O)[C@@H]3O)[C@@H](O)[C@H]2O)=C1

The same reaction in each source database:
- Rhea 55940: all-trans-3,4-didehydroretinol + NAD(+) = all-trans-3,4-didehydroretinal + NADH + H(+)
